Class: transporter

Ligands:
- S-4048 (inhibitor, inhibition; pIC50 8.7; rat)

Target: Glucose-6-phosphate transporter
Family: SLC37 family of phosphosugar/phosphate exchangers
Genes: human SLC37A4; mouse Slc37a4; rat Slc37a4